# PdxR regulon

Organism: Jonesia denitrificans DSM 20603
Source: RegPrecise 3
Regulator type: Transcription factor
Regulation mode: activator
Size: 2 genes in 1 operons
Method: comparative genomics reconstruction; positions are relative to the first gene's start codon

Regulated operons:
Operon pdxS-pdxT
  Site: GAACTGGTCT-(14)-TAACTGGATC-(7)-GGACCAGCCT at -107 (score 13.1)
  pdxS (Jden_1600): Pyridoxine biosynthesis glutamine amidotransferase, synthase subunit (EC 2.4.2.-)
  pdxT (Jden_1601): Pyridoxine biosynthesis glutamine amidotransferase, glutaminase subunit (EC 2.4.2.-)

Biological process: Pyridoxine biosynthesis
Effector: Pyridoxal-5-phosphate
Regulator family: GntR/MocR
Regulator locus tag: Jden_1599
Regulog: PdxR - Micrococcineae
